Text mining of the figure suggests these Homo sapiens genes: WDTC1, MAEA, NKRF, TRIM31

Caption: An overview of predicted metabolic pathways of “Candidatus Jettenia ecosi” J2. Nxr, nitrite:nitrate oxidoreductase; Nrf, nitrite reductase forming ammonium; NirK, nitrite reductase; HZS, hydrazine synthase; HDH, hydrazine dehydrogenase; ETM, electron transfer module from the quinone pool to HZS; R/b, Rieske/cytochrome b (bc1) complexes; NDH, NADH dehydrogenase; ATPase, ATP synthase; RNF, RNF complex; Na-Nqr, Na-translocating NADH-quinone oxidoreductase; AmtB, ammonium transporters; FokA, nitrite transporters; NarK, nitrite/nitrate transporter; SP, storage polysaccharides; EMP, Embden–Meyerhof–Parnas pathway; WLP, Wood–Ljungdahl pathway; TCA, tricarboxylic acid cycle.
Paper: Genome of a Novel Bacterium “Candidatus Jettenia ecosi” Reconstructed From the Metagenome of an Anammox Bioreactor. Andrey V. Mardanov, et al. Front Microbiol. 2019;10:2442. PMC6828613, FIGURE 4
Pathway figure: An overview of predicted metabolic pathways of “Candidatus Jettenia ecosi” J2
